EC 1.14.15.1: camphor 5-monooxygenase (BRENDA) (part 2 of 6)
Reaction: (+)-Camphor + reduced putidaredoxin + O2 = (+)-exo-5-hydroxycamphor + oxidized putidaredoxin + H2O
Substrates and products in Pseudomonas putida: effects of heme environment on the hydrogen abstraction reaction of camphor in catalysis, overview [Altun 2006]; 3-chloroperbenzoic acid + O2 + reduced putidaredoxin -> ? (reaction mechanism of substrate-free ferric cytochrome P450cam, via FeIV-O plus porphyrin Pi-cation radical, overview) [Spolitak 2005]; peracetic acid + O2 + reduced putidaredoxin -> ? (reaction mechanism of substrate-free ferric cytochrome P450cam, via FeIV-O plus tyrosyl radical, overview) [Spolitak 2005]; (+)-camphor + O2 + reduced putidaredoxin -> (+)-exo-5-hydroxycamphor + oxidized putidaredoxin + H2O (wild-type dioxygen complex structure: high occupancy and a ordered structure of the iron-linked dioxygen and two 'catalytic' water molecules that form part of a proton relay system to the iron-linked dioxygen, Thr252 accepts a hydrogen bond from the hydroperoxy (Fe(III)-OOH) intermediate that promotes the second protonation on the distal oxygen atom, leading to O-O bond cleavage and compound I formation) [Nagano 2005]; (+)-camphor + O2 + reduced putidaredoxin -> (+)-exo-5-hydroxycamphor + oxidized putidaredoxin + H2O (determination of appearance of transient intermediates at 3°C by double mixing rapid scanning stopped-flow spectroscopy, electron transfer from reduced putidaredoxin gives high spin deoxyferrous P-450, substrate-free enzyme also binds the cofactor, but the cofactor does not deliver the electrons to the substrate-free oxyferrous enzyme, binding structure of camphor-bound oxyferrous P450-CAM with reduced putidaredoxin, functional implications of the formation of the perturbed oxyferrous intermediate, overview) [Glascock 2005]; (+)-camphor + O2 + reduced putidaredoxin -> (+)-exo-5-hydroxycamphor + oxidized putidaredoxin + H2O (mechanism of camphor hydroxylation incorporating an NADH-regeneration system, overview) [Michizoe 2005]; 3-chloroperbenzoic acid + O2 + reduced putidaredoxin -> ? (compound I, ferryl iron plus a porphyrin pi-cation radical (Fe(IV)=O/Por(+)), and compound ES, Fe(IV)=O/Tyr(), in reactions of substrate-free ferric enzyme with 3-chloroperbenzoic acid, compound ES arises by intramolecular electron transfer from nearby tyrosines to the porphyrin pi-cation radical of compound I, active site changes influence electron transfer from nearby tyrosines and affect formation of intermediates, the tyrosyl radical is assigned to Tyr96 for wild type or to Tyr75 for the Y96F variant, overview) [Spolitak 2006]; (+)-camphor + O2 + reduced putidaredoxin -> (+)-exo-5-hydroxycamphor + oxidized putidaredoxin + H2O (wild-type enzyme, but not mutant T252A) [Hirao 2006]
Substrates and products in Pseudomonas putida: 5-methylenyl-camphor + O2 + reduced putidaredoxin -> ? (wild-type enzyme and mutant T252A, in absence of the primary oxidant species of P450, the precursor species FeOOH can effect double bond activation of 5-methylenyl-camphor initiated by a homolytic cleavage of the O-O-bond and formation of an OH radical bound to the secondary oxidant by hydrogen bonding interaction, overview) [Hirao 2006]; modelling of the hydroxylation of camphor using crystal structure, PDB code 1DZ9, and combined quantum mechanical/molecular mechanical method, heme propionate side chains are not involved in catalysis, Asp297 is important for the reaction mechanism, overview [Zurek 2006]; 1-methylimidazole + O2 + reduced putidaredoxin -> ? [Verras 2006]; imidazole + O2 + reduced putidaredoxin -> ? [Verras 2006]; (+)-camphor + O2 + reduced putidaredoxin -> (+)-exo-5-hydroxycamphor + oxidized putidaredoxin + H2O [Sakurai 2009, Kim 2008]; (+)-camphor + O2 + reduced putidaredoxin -> (+)-exo-5-hydroxycamphor + oxidized putidaredoxin + H2O (the reduced enzyme exhibits lower-amplitude motions of secondary structural features than the oxidized enzyme on all of the time scales accessible, and these differences are more pronounced in regions of the enzyme involved in substrate access to the active site (B' helix and beta3 and beta5 sheets) and binding of putidaredoxin (C and L helices), the iron-sulfur protein that acts as the effector and reductant of CYP101 in vivo) [Pochapsky 2009]; (+)-camphor + O2 + reduced putidaredoxin -> (+)-exo-5-hydroxycamphor + oxidized putidaredoxin + H2O (though the active site of the enzyme resides deep inside the protein matrix, the substrate is recognized at the surface of the enzyme and directed towards the active site through the access channel. The threonine 192 that resides on the F-G loop and directed towards the putative substrate access channel of the enzyme, plays an important role in recognition of the substrate at the surface of the enzyme) [Behera 2008]; (+)-camphor + O2 + reduced putidaredoxin -> exo-5-hydroxycamphor + oxidized putidaredoxin + H2O [Ryan 2008, Johnson 2016, Franke 2015]; (R)-exo-5-hydroxycamphor + O2 + reduced putidaredoxin -> 2,5-diketocamphane + oxidized putidaredoxin + H2O [Ryan 2008]; (1R)-(+)-camphor + O2 + reduced putidaredoxin -> (+)-exo-5-hydroxycamphor + oxidized putidaredoxin + H2O [Kim 2009]; (4S)-limonene + putidaredoxin + O2 -> ? (the 7-position is the major site of hydroxylation by P450cam) [Kim 2009]
Substrates and products in Pseudomonas putida: (+)-camphor + O2 + reduced putidaredoxin -> exo-5-hydroxycamphor + oxidized putidaredoxin + H2O (the 7-propionate side chain plays a role in maintaining the high affinity of cytochrome P450cam for its substrate, the Asp297 and Gln322 residues are capable of undergoing a 7-propionate-associated conformational change in the protein interior) [Hayashi 2009]; (+)-camphor + O2 + reduced putidaredoxin -> exo-5-hydroxycamphor + oxidized putidaredoxin + H2O (the Cpd II-like species is ineffective at hydroxylating camphor, but can be readily reduced by ascorbate to ferric P450cam, which can then bind camphor to form the high-spin heme) [Spolitak 2008]; peracetic acid + O2 + reduced putidaredoxin -> ? [Spolitak 2008]; (+)-camphor + O2 + reduced putidaredoxin -> exo-5-hydroxycamphor + oxidized putidaredoxin + H2O (ferric hydroperoxo complex, elusive reactive species of cytochrome P450cam, and the hydroxo intermediate (formed during camphor hydroxylation) in the catalytic cycle of cytochrome P450cam all have a doublet ground state which have a pronounced multiconfigurational character in the case of compound I and the hydroxo intermediate) [Altun 2008]; (+)-camphor + O2 + reduced putidaredoxin -> exo-5-hydroxycamphor + oxidized putidaredoxin + H2O (conformational change in CYP101 upon binding of putidaredoxin that re-orients bound camphor appropriately for hydroxylation) [OuYang 2008]; (1R)-camphor + putidaredoxin + O2 -> 5-exo-(1R)-hydroxycamphor + oxidized putidaredoxin + H2O (putidaredoxin transfers electrons from NADH to P450cam) [Hoffmann 2011]; substrate specificities of wild-type and mutant enzymes, overview [Hoffmann 2011]; (+)-camphor + reduced putidaredoxin + O2 -> (+)-exo-5-hydroxycamphor + oxidized putidaredoxin + H2O [Asciutto 2012, Skinner 2021]; (+)-camphor + reduced putidaredoxin + O2 -> (+)-exo-5-hydroxycamphor + oxidized putidaredoxin + H2O (the enzyme shows regio- and stereospecific hydroxylation. Activation and cleavage of the oxygen molecule in the P450cam catalytic cycle is accompanied by two electron transfers from putidaredoxin. Ferric P450cam can accept the first electron from diverse chemical reductants and putidaredoxin homologues, but the second requires putidaredoxin as donor) [Hiruma 2014a]; (+)-camphor + reduced putidaredoxin + O2 -> borneol + oxidized putidaredoxin + H2O (the hydroxylation reaction proceeds via a catalytic cycle in which the reduction of dioxygen is coupled to the oxidation of the substrate. A key intermediate in the catalytic cycle is the iron-oxo species (Fe(IV)=O)) [Prasad 2011]
Substrates and products in Pseudomonas putida: (+)-camphor + reduced putidaredoxin + O2 -> borneol + oxidized putidaredoxin + H2O (under low oxygen conditions) [Prasad 2011]; (+)-exo-5-hydroxycamphor + reduced putidaredoxin + O2 -> 5-oxocamphor + oxidized putidaredoxin + H2O [Prasad 2011]; under conditions of low oxygen, Pseudomonas putida cells and the isolated P450cam reduce camphor to borneol, product analysis by GC-MS [Prasad 2011]; adamantenone + reduced putidaredoxin + O2 -> ? [Dang 2011]; norcamphor + reduced putidaredoxin + O2 -> ? [Dang 2011]; enzyme 450cam binds camphor and converts from the closed to open conformation upon binding putidaredoxin, the binding thermodynamics of Pdx differ when the conformation of P450cam is held in different states, thermodynamic analysis, overview [Kelly 2015]; (1R)-(+)-camphor + reduced putidaredoxin + O2 -> (+)-exo-5-hydroxycamphor + oxidized putidaredoxin + H2O [Vandemeulebroucke 2015]; putidaredoxin (Pdx) and putidaredoxin reductase (PdR) are expressed in Escherichia coli strain BL21 from a pMG211 plasmid as C-terminally His6-tagged proteins, and purified by nickel affinity chromatography and gel filtration [Vandemeulebroucke 2015]; camphane + reduced putidaredoxin + O2 -> ? + oxidized putidaredoxin + H2O [Basom 2017]; isoborneol + reduced putidaredoxin + O2 -> ? + oxidized putidaredoxin + H2O [Basom 2017]; analysis of the molecular substrate recognition of wild-type and mutant P450cams by infrared (IR) spectroscopy, differing conformational heterogeneity in the active site of the P450cam variants and changes in heterogeneity upon binding of different substrates likely contribute to their variable affinities via a conformational selection mechanism, overview. Although P450cam is relatively specific for camphor, it also recognizes a number of small, camphor-like substrates, albeit with variable affinity. Substrate binding and active site structure, overview [Basom 2017]; (+)-camphor + reduced putidaredoxin + O2 -> (R)-exo-5-hydroxycamphor + oxidized putidaredoxin + H2O [Kammoonah 2018]; 3-chloroindole + O2 + reduced putidaredoxin -> isatin + H2O + Cl- + oxidized putidaredoxin + ? (no substrate of wild-type, substrate of mutants E156G/V247F/V253G/F256S, T56A/N116H/D297N and G60S/Y75H) [Kammoonah 2018]; DL-camphor + reduced putidaredoxin + NADH + H+ + O2 -> exo-5-hydroxycamphor + oxidized putidaredoxin + NAD+ + H2O [Johnson 2016]; comparison of substrate binding and catalytic ability of wild-type enzyme with putidareductase and putidaredoxin (ternary complex), and recombinant fusion enzyme P450cam-putidareductase with putidaredoxin, overview. The wild-type and mutant systems show comparable activity with camphor. Further oxidation of 5-exo-hydroxycamphor to 5-oxo-camphor by the fusion enzyme is 39% lower than for the native system [Johnson 2016]
Substrates and products in Pseudomonas putida: (+)-camphor + reduced putidaredoxin + NADH + H+ + O2 -> (+)-exo-5-hydroxycamphor + oxidized putidaredoxin + NAD+ + H2O (the catalytic cycle of P450cam requires two electrons, both of which are donated by putidaredoxin (Pdx), a ferredoxin containing a [2Fe-2S] cluster, structures of the Pdx-P450cam complex, overview) [Hiruma 2014b]; 1-ethyl-2-methylbenzene + reduced putidaredoxin + O2 -> ? + oxidized putidaredoxin + H2O (the S-enantiomer is preferred by the wild-type enzyme) [Eichler 2016]; 1-ethyl-3-methylbenzene + reduced putidaredoxin + O2 -> ? + oxidized putidaredoxin + H2O (the S-enantiomer is preferred by the wild-type enzyme) [Eichler 2016]; 1-ethyl-4-methylbenzene + reduced putidaredoxin + O2 -> ? + oxidized putidaredoxin + H2O (the S-enantiomer is preferred by the wild-type enzyme) [Eichler 2016]; enzyme P450cam produces benzyl alcohols with only moderate enantioselectivities, enantioselective benzylic hydroxylation catalysed by P450 monooxygenases, enantioselectivity of a library of active-site mutants of chimeric P450cam-RhFRed towards the benzylic hydroxylation of structurally related regioisomers of ethylmethylbenzene, molecular dynamics simulations and computational molecular modelling, overview [Eichler 2016]; the P450FeIII-OOH intermediate must be the oxidizing species. The mechanism of hydrogen peroxide binding to the substrate-free form of P450cam is mainly governed by the ability of H2O2 to undergo deprotonation at the hydroxo ligand coordinated to the iron(III) center under conditions of pH > pKP450 [Franke 2015]; an additional coupling pathway transpires during H2O2 shunting of the cycle of wild-type P450cam and in mutant T252A. The reaction starts with the FeIII(O2H2) intermediate, which transforms to Cpd I via a O-O homolysis/H-abstraction mechanism. The substrate 5-methylenylcamphor prevents H2O2 release, while the protein controls the FeIII(O2H2) conversion to Cpd I by nailing through hydrogen-bonding interactionsthe conformation of the HO radical produced during O-O homolysis. This conformation prevents HO readical attack on the porphyrins meso position, as in heme oxygenase, and prefers H-abstraction from FeIVOH thereby generating H2O + Cpd I. Cpd I then performs substrate oxidations [Wang 2015]; enzyme P450cam catalyzes the regioselective hydroxylation of d-camphor to 5-exo-hydroxycamphor. P450cam hydroxylates thiocamphor with a regioselectivity lower than camphor but higher than norcamphor. The high regioselectivity of camphor hydroxylation, the hydrogen bond (H-bond) between the camphor ketone and the side chain of active site residue Y96 influences the local electrostatics of the active site but has little effect on either the relative populations of conformational states or the nature of the energy landscapes within the conformations. Infrared spectrometric analysis of enzyme-substrate intercations, overview [Basom 2015]
Substrates and products in Pseudomonas putida: norcamphor + reduced putidaredoxin + O2 -> ? + oxidized putidaredoxin + H2O [Basom 2015]; thiocamphor + reduced putidaredoxin + O2 -> ? + oxidized putidaredoxin + H2O [Basom 2015]; (+)-camphor + reduced putidaredoxin + NADH + H+ + O2 -> (+)-exo-5-hydroxycamphor + oxidized putidaredoxin + NAD+ + H2O [Aldag 2009]; catalytic turnover in P450cam requires the enzymes putidaredoxin (Pdx) and putidaredoxin reductase (Pdr), which mediate electron transfer from NADH to heme, the process is tightly coupled to substrate hydroxylation [Aldag 2009]
Cofactors in Pseudomonas putida: FMN [Hedegaard 1965, Tyson 1972, Gunsalus 1978, Katagiri 1968]; NADPH [Hedegaard 1965, Tsai 1971, Katagiri 1968]; cytochrome m [Tyson 1972, Gould 1981, Gelb 1982a, Smith Eble 1984, Sligar 1991, Gelb 1982b, Tsai 1971, Katagiri 1968, Peterson 1972]; NADH (requirement, reduces reductase flavoprotein and putidaredoxin, but not P450cam, in the absence of camphor) [Tyson 1972]; putidaredoxin (cannot be replaced by other FeS-proteins or the phospholipid of the hepatic microsomal P450 system) [Tyson 1972]; cytochrome m (cytochrome P-450cam, essential, b-type heme-thiolate protein of P-450-class) [Gunsalus 1978]; NADH [Gunsalus 1978, Gould 1981, Gelb 1982a, Smith Eble 1984, Gelb 1982b, Katagiri 1968, Peterson 1972, Loida 1993, Jones 2001, Lo 1999, Limburg 2005, Johnson 2016, Hiruma 2014b, Eichler 2016, Aldag 2009]; putidaredoxin (essential, iron-sulfur redox protein, Fe2S2*Cys4-class, e-transfer agent to and effector of cytochrome P450cam) [Gunsalus 1978, Gould 1981]; putidaredoxin [Smith Eble 1984, Gelb 1982b, Tsai 1971, Katagiri 1968, Peterson 1972, Mouri 2006a, Murugan 2006, Manna 2006, Koe 2005, Celik 2005, Swart 2005, Murugan 2005, Davydov 2005, Altun 2006, Spolitak 2005, Nagano 2005, Michizoe 2005, Spolitak 2006, Hirao 2006, Zurek 2006, Verras 2006, Sakurai 2009, Kim 2008, Pochapsky 2009, Behera 2008]; putidaredoxin [Kim 2009, Hayashi 2009, Spolitak 2008, Altun 2008, Asciutto 2012, Prasad 2011, Dang 2011, Vandemeulebroucke 2015, Basom 2017, Eichler 2016, Basom 2015, Aldag 2009]; FAD (increase of activity, can replace FMN) [Tsai 1971]; FMN (requirement, prosthetic group of putidaredoxin reductase) [Tsai 1971]; putidaredoxin (the putidaredoxin-binding site is only minimally affected by cytochrome b5) [Unno 2002]; cytochrome P450 [Purdy 2004, Limburg 2005, Celik 2005, Dang 2011, Kelly 2015, Vandemeulebroucke 2015, Basom 2017, Johnson 2016, Hiruma 2014b, Eichler 2016, Aldag 2009, Skinner 2015]; putidaredoxin (the reaction cycle requires two distinct electron transfer processes from the [2Fe-2S] containing putidaredoxin to P450cam, altered binding and electron transfer with the putidaredoxin mutant C73S, structure and model of oxidized and reduced forms, overview) [Kuznetsov 2006]; putidaredoxin (binding causes conformational changes involving K+, in absence of K+ multiple conformations occur, overview) [OuYang 2006]; putidaredoxin (electron transfer from putidaredoxin to the ferric-superoxo enzyme form, overview) [Purdy 2006]; cytochrome b5 (a cytochrome P450 enzyme, cytochrome b5 is bound in the reduced CYP101-camphor-carbon monoxide complex, cytochrome b5 perturbs many of the same resonances in the complex as Pdx, including those for residues involved in substrate access to and orientation within the active site of CYP101, chemical shifts, overview) [Rui 2006]
Cofactors in Pseudomonas putida: putidaredoxin (the physiological reductant and effector) [Rui 2006]; putidaredoxin (analysis of protein-protein interactions between enzyme and cofactor, structural changes upon complex formation, overview) [Karyakin 2007]; NADH (is required for O2 activation) [Mouri 2006b]; putidaredoxin (wild-type and mutant C73S/C85S cofactor, the mutant shows about 2fold improved substrate conversion) [Mouri 2006b]; putidaredoxin (the substrate-free oxyferrous enzyme also reacts readily with reduced putidaredoxin) [Glascock 2005]; cytochrome m (optimal ratio of putidaredoxin reductase, putidaredoxin, cytochrome m is 1:10:2) [Ryan 2008]; putidaredoxin (optimal ratio of putidaredoxin reductase, putidaredoxin, cytochrome m is 1:10:2) [Ryan 2008]; cytochrome (state of cytochrome that is two equivalents of oxidation greater than the ferric form (Cpd I species), state of cytochrome that is one equivalent of oxidation greater than the ferric form (Cpd II species), two-electron-oxidized state of P450 or peroxidases containing both an oxoferryl center [FeIV=O] and either a tryptophanyl or tyrosyl radical, analogous to Cpd ES in cytochrome c peroxidase (Cpd ES species)) [Spolitak 2008]; putidaredoxin (binding of putidaredoxin converts a single X-proline amide bond in CYP101 from trans or distorted trans to cis) [OuYang 2008]; heme [Asciutto 2011, Dang 2011, Basom 2017, Aldag 2009]; putidaredoxin (transferring electrons from NADH to P450cam in a coupled assay method) [Hoffmann 2011]; cytochrome P450 (cytochrome P450cam) [Asciutto 2012]; cytochrome P450 (cytochrome P450cam, importance and role of the polar residues, e.g. Tyr33, involved in the Pdx-P450cam interaction, overview. Interaction key residues are Pdx Asp38, Arg66, and Trp106, as well as P450cam Arg109 and Arg112, crystal structure of the Pdx-P450cam complex) [Hiruma 2014a]; putidaredoxin (the physiological electron transfer partner protein contains a [2Fe-2S] cluster, energetic importance and role of the polar residues, e.g. Tyr33, involved in the Pdx-P450cam interaction, overview. Interaction key residues are Pdx Asp38, Arg66, and Trp106, as well as P450cam Arg109 and Arg112, crystal structure of the Pdx-P450cam complex) [Hiruma 2014a]; heme (CYP101 is a heme monoxygenase) [Prasad 2011]; putidaredoxin (Pdx, the enzyme is highly specific for its reductase, with an absolute requirement for the native putidaredoxin (Pdx) to provide the second electron transfer, binding kinetics and thermodynamics with wild-type and mutant enzymes, overview. Upon binding ferric P450cam, Pdx is now known to trigger a conformational change in the enzyme, which may provide the trigger to coordinate enzyme turnover and protect the enzyme from oxidative damage) [Kelly 2015]
Cofactors in Pseudomonas putida: heme (structural, electronic, and catalytic properties of cytochrome P450cam are subtly altered when the cysteine that coordinates to the heme iron is replaced with a selenocysteine) [Vandemeulebroucke 2015]; cytochrome P450 (the putidaredoxin reductase-camphor monooxygenase fusion enzyme shows the 450 nm Soret band characteristic of the CYP superfamily) [Johnson 2016]; putidaredoxin ([2Fe-2S] putidaredoxin, Pdx. Camphor-bound ferric P450cam domain forms a complex with Pdx, modeling) [Johnson 2016]; putidaredoxin (the catalytic cycle of P450cam requires two electrons, both of which are donated by putidaredoxin (Pdx), a ferredoxin containing a [2Fe-2S] cluster, structures of the Pdx-P450cam complex, potential electron transfer pathways and interactions between Pdx Asp38 and P450cam Arg112, as well as hydrophobic contacts between the Pdx Trp106 and P450cam residues, favorable interactions exist between Pdx Tyr33 and P450cam Asp125, as well as between Pdx Ser42 and P450cam His352, overview) [Hiruma 2014b]; cytochrome P-450 [Basom 2015]; catalytic turnover in P450cam requires the enzymes putidaredoxin (Pdx) and putidaredoxin reductase (Pdr), which mediate electron transfer from NADH to heme, the process is tightly coupled to substrate hydroxylation [Aldag 2009]; putidaredoxin (cofactor putidaredxin-bound enzyme structure analysis using crystal structure, PDB ID 4JWS) [Skinner 2015]

References:
[Hedegaard 1965] Hedegaard, J.; Gunsalus, I.C. Mixed function oxidation. IV. An induced methylene hydroxylase in camphor oxidation (1965), J. Biol. Chem., 240, 4038-4043.
[Tyson 1972] Tyson, C.T.; Lipscomb, J.D.; Gunsalus, I.C. The role of putidaredoxin and P450 cam in methylene hydroxylation (1972), J. Biol. Chem., 247, 5777-5784.
[Gunsalus 1978] Gunsalus, I.C.; Wagner, G.C. Bacterial P-450cam methylene monooxygenase components: cytochrome m, putidaredoxin, and putidaredoxin reductase (1978), Methods Enzymol., 52, 166-188.
[Gould 1981] Gould, P.V.; Gelb, M.H.; Sligar, S.G. Interaction of 5-bromocamphor with cytochrome P-450 cam. Production of 5-ketocamphor from a mixed spin state hemoprotein (1981), J. Biol. Chem., 256, 6686-6691.
[Gelb 1982a] Gelb, M.H.; Mälkönen, P.; Sligar, S.G. Cytochrome P450cam catalyzed epoxidation of dehydrocamphor (1982), Biochem. Biophys. Res. Commun., 104, 853-858.
[Smith Eble 1984] Smith Eble, K.; Dawson, J.H. Novel reactivity of cytochrome P-450-CAM. Methyl hydroxylation of 5,5-difluorocamphor (1984), J. Biol. Chem., 259, 14389-14393.
[Sligar 1991] Sligar, S.G.; Filipovic, D.; Stayton, P.S. Mutagenesis of cytochromes P450cam and b5 (1991), Methods Enzymol., 206, 31-49.
[Gelb 1982b] Gelb, M.H.; Heimbrook, D.C.; Mälkönen, P.; Sligar, S.G. Stereochemistry and deuterium isotope effects in camphor hydroxylation by the cytochrome P450cam monoxygenase system (1982), Biochemistry, 21, 370-377.
[Tsai 1971] Tsai, R.L.; Gunsalus, I.C.; Dus, K. Composition and structure of camphor hydroxylase components and homology between putidaredoxin and adrenodoxin (1971), Biochem. Biophys. Res. Commun., 45, 1300-1306.
[Katagiri 1968] Katagiri, M.; Ganguli, B.N.; Gunsalus, I.C. Reduction of palmitoyl dihydroxyacetone phosphate by mitochondria (1968), J. Biol. Chem., 243, 3542-3555.
[Peterson 1972] Peterson, J.A.; Ishimura, Y.; Griffith, B.W. Pseudomonas putida cytochrome P-450: characterization of an oxygenated form of the hemoprotein (1972), Arch. Biochem. Biophys., 149, 197-208.
[Loida 1993] Loida, P.J.; Sligar, S.G. Engineering cytochrome P-450cam to increase the stereospecificity and coupling of aliphatic hydroxylation (1993), Protein Eng., 6, 207-212.
[Unno 2002] Unno, M.; Christian, J.F.; Sjodin, T.; Benson, D.E.; Macdonald, I.D.G.; Sligar, S.G.; Champion, P.M. Complex formation of cytochrome P450cam with putidaredoxin: evidence for protein-specific interactions involving the proximal thiolate ligand (2002), J. Biol. Chem., 277, 2547-2553.
[Jones 2001] Jones, J.P.; O'Hare, E.J.; Wong, L.L. Oxidation of polychlorinated benzenes by genetically engineered CYP101 (cytochrome P450(cam)) (2001), Eur. J. Biochem., 268, 1460-1467.
[Lo 1999] Lo, K.K.; Wong, L.L.; Hill, A.O. Surface-modified mutants of cytochrome p450cam enzymatic properties and electrochemistry (1999), FEBS Lett., 451, 342-346.
[Purdy 2004] Purdy, M.M.; Koo, L.S.; Ortiz de Montellano, P.R.; Klinman, J.P. Steady-state kinetic investigation of cytochrome P450cam: interaction with redox partners and reaction with molecular oxygen (2004), Biochemistry, 43, 271-281.
[Limburg 2005] Limburg, J.; LeBrun, L.A.; Ortiz de Montellano, P.R. The P450cam G248E mutant covalently binds its prosthetic heme group (2005), Biochemistry, 44, 4091-4099.
[Mouri 2006a] Mouri, T.; Michizoe, J.; Ichinose, H.; Kamiya, N.; Goto, M. A recombinant Escherichia coli whole cell biocatalyst harboring a cytochrome P450cam monooxygenase system coupled with enzymatic cofactor regeneration (2006), Appl. Microbiol. Biotechnol., 72, 514-520.
[Murugan 2006] Murugan, R.; Mazumdar, S. Effect of alcohols on binding of camphor to cytochrome P450cam: spectroscopic and stopped flow transient kinetic studies (2006), Arch. Biochem. Biophys., 455, 154-162.
[Kuznetsov 2006] Kuznetsov, V.Y.; Poulos, T.L.; Sevrioukova, I.F. Putidaredoxin-to-cytochrome P450cam electron transfer: differences between the two reductive steps required for catalysis (2006), Biochemistry, 45, 11934-11944.
[Manna 2006] Manna, S.K.; Mazumdar, S. Role of threonine 101 on the stability of the heme active site of cytochrome P450cam: multiwavelength circular dichroism studies (2006), Biochemistry, 45, 12715-12722.
[OuYang 2006] OuYang, B.; Pochapsky, S.S.; Pagani, G.M.; Pochapsky, T.C. Specific effects of potassium ion binding on wild-type and L358P cytochrome P450cam (2006), Biochemistry, 45, 14379-14388.
[Purdy 2006] Purdy, M.M.; Koo, L.S.; Montellano, P.R.; Klinman, J.P. Mechanism of O2 activation by cytochrome P450cam studied by isotope effects and transient state kinetics (2006), Biochemistry, 45, 15793-15806.
[Rui 2006] Rui, L.; Pochapsky, S.S.; Pochapsky, T.C. Comparison of the complexes formed by cytochrome P450cam with cytochrome b5 and putidaredoxin, two effectors of camphor hydroxylase activity (2006), Biochemistry, 45, 3887-3897.
[Karyakin 2007] Karyakin, A.; Motiejunas, D.; Wade, R.C.; Jung, C. FTIR studies of the redox partner interaction in cytochrome P450: the Pdx-P 450cam couple (2007), Biochim. Biophys. Acta, 1770, 420-431.
[Mouri 2006b] Mouri, T.; Kamiya, N.; Goto, M. Increasing the catalytic performance of a whole cell biocatalyst harboring a cytochrome p450cam system by stabilization of an electron transfer component (2006), Biotechnol. Lett., 28, 1509-1513.
[Koe 2005] Koe, G.S.; Vilker, V.L. Effect of oxygen on the dehalogenation of 1,2-dibromo-3-chloropropane by cytochrome P450cam (CYP101) (2005), Biotechnol. Prog., 21, 1119-1127.
[Celik 2005] Celik, A.; Speight, R.E.; Turner, N.J. Identification of broad specificity P450CAM variants by primary screening against indole as substrate (2005), Chem. Commun. (Camb. ), 2005, 3652-3654.
[Swart 2005] Swart, M.; Groenhof, A.R.; Ehlers, A.W.; Lammertsma, K. Substrate binding in the active site of cytochrome P450cam (2005), Chem. Phys. Lett., 403, 35-41.
[Murugan 2005] Murugan, R.; Mazumdar, S. Structure and redox properties of the haem centre in the C357M mutant of cytochrome P450cam (2005), ChemBioChem, 6, 1204-1211.
[Davydov 2005] Davydov, R.; Perera, R.; Jin, S.; Yang, T.C.; Bryson, T.A.; Sono, M.; Dawson, J.H.; Hoffman, B.M. Substrate modulation of the properties and reactivity of the oxy-ferrous and hydroperoxo-ferric intermediates of cytochrome P450cam as shown by cryoreduction-EPR/ENDOR spectroscopy (2005), J. Am. Chem. Soc., 127, 1403-1413.
[Altun 2006] Altun, A.; Guallar, V.; Friesner, R.A.; Shaik, S.; Thiel, W. The effect of heme environment on the hydrogen abstraction reaction of camphor in P450cam catalysis: a QM/MM study (2006), J. Am. Chem. Soc., 128, 3924-3925.
[Spolitak 2005] Spolitak, T.; Dawson, J.H.; Ballou, D.P. Reaction of ferric cytochrome P450cam with peracids: kinetic characterization of intermediates on the reaction pathway (2005), J. Biol. Chem., 280, 20300-20309.
[Nagano 2005] Nagano, S.; Poulos, T.L. Crystallographic study on the dioxygen complex of wild-type and mutant cytochrome P450cam. Implications for the dioxygen activation mechanism (2005), J. Biol. Chem., 280, 31659-31663.
[Glascock 2005] Glascock, M.C.; Ballou, D.P.; Dawson, J.H. Direct observation of a novel perturbed oxyferrous catalytic intermediate during reduced putidaredoxin-initiated turnover of cytochrome P-450-CAM: probing the effector role of putidaredoxin in catalysis (2005), J. Biol. Chem., 280, 42134-42141.
[Michizoe 2005] Michizoe, J.; Ichinose, H.; Kamiya, N.; Maruyama, T.; Goto, M. Functionalization of the cytochrome P450cam monooxygenase system in the cell-like aqueous compartments of water-in-oil emulsions (2005), J. Biosci. Bioeng., 99, 12-17.
[Spolitak 2006] Spolitak, T.; Dawson, J.H.; Ballou, D.P. Rapid kinetics investigations of peracid oxidation of ferric cytochrome P450cam: nature and possible function of compound ES (2006), J. Inorg. Biochem., 100, 2034-2044.
[Hirao 2006] Hirao, H.; Kumar, D.; Shaik, S. On the identity and reactivity patterns of the "second oxidant" of the T252A mutant of cytochrome P450cam in the oxidation of 5-methylenenylcamphor (2006), J. Inorg. Biochem., 100, 2054-2068.
[Zurek 2006] Zurek, J.; Foloppe, N.; Harvey, J.N.; Mulholland, A.J. Mechanisms of reaction in cytochrome P450: hydroxylation of camphor in P450cam (2006), Org. Biomol. Chem., 4, 3931-3937.
[Verras 2006] Verras, A.; Alian, A.; de Montellano, P.R. Cytochrome P450 active site plasticity: attenuation of imidazole binding in cytochrome P450(cam) by an L244A mutation (2006), Protein Eng. Des. Sel., 19, 491-496.
[Sakurai 2009] Sakurai, K.; Shimada, H.; Hayashi, T.; Tsukihara, T. Substrate binding induces structural changes in cytochrome P450cam (2009), Acta Crystallogr. Sect. F, 65, 80-83.
[Kim 2008] Kim, D.; Heo, Y.S.; Ortiz de Montellano, P.R. Efficient catalytic turnover of cytochrome P450(cam) is supported by a T252N mutation (2008), Arch. Biochem. Biophys., 474, 150-156.
[Pochapsky 2009] Pochapsky, S.S.; Dang, M.; OuYang, B.; Simorellis, A.K.; Pochapsky, T.C. Redox-dependent dynamics in cytochrome P450cam (2009), Biochemistry, 48, 4254-4261.
[Behera 2008] Behera, R.K.; Mazumdar, S. Roles of two surface residues near the access channel in the substrate recognition by cytochrome P450cam (2008), Biophys. Chem., 135, 1-6.
[Ryan 2008] Ryan, J.; Clark, D. P450cam biocatalysis in surfactant-stabilized two-phase emulsions (2008), Biotechnol. Bioeng., 99, 1311-1319.
[Kim 2009] Kim, D.; Ortiz de Montellano, P.R. Tricistronic overexpression of cytochrome P450cam, putidaredoxin, and putidaredoxin reductase provides a useful cell-based catalytic system (2009), Biotechnol. Lett., 31, 1427-1431.
[Hayashi 2009] Hayashi, T.; Harada, K.; Sakurai, K.; Shimada, H.; Hirota, S. A role of the heme-7-propionate side chain in cytochrome P450cam as a gate for regulating the access of water molecules to the substrate-binding site (2009), J. Am. Chem. Soc., 131, 1398-1400.
[Spolitak 2008] Spolitak, T.; Dawson, J.H.; Ballou, D.P. Replacement of tyrosine residues by phenylalanine in cytochrome P450cam alters the formation of Cpd II-like species in reactions with artificial oxidants (2008), J. Biol. Inorg. Chem., 13, 599-611.
[Altun 2008] Altun, A.; Kumar, D.; Neese, F.; Thiel, W. Multireference ab initio quantum mechanics/molecular mechanics study on intermediates in the catalytic cycle of cytochrome P450(cam) (2008), J. Phys. Chem. A, 112, 12904-12910.
[OuYang 2008] OuYang, B.; Pochapsky, S.S.; Dang, M.; Pochapsky, T.C. A functional proline switch in cytochrome P450cam (2008), Structure, 16, 916-923.
[Asciutto 2011] Asciutto, E.K.; Dang, M.; Pochapsky, S.S.; Madura, J.D.; Pochapsky, T.C. Experimentally restrained molecular dynamics simulations for characterizing the open states of cytochrome P450cam (2011), Biochemistry, 50, 1664-1671.
[Hoffmann 2011] Hoffmann, G.; Boensch, K.; Greiner-Stoeffele, T.; Ballschmiter, M. Changing the substrate specificity of P450cam towards diphenylmethane by semi-rational enzyme engineering (2011), Protein Eng. Des. Sel., 24, 439-446.
[Asciutto 2012] Asciutto, E.K.; Young, M.J.; Madura, J.; Pochapsky, S.S.; Pochapsky, T.C. Solution structural ensembles of substrate-free cytochrome P450(cam) (2012), Biochemistry, 51, 3383-3393.
[Hiruma 2014a] Hiruma, Y.; Gupta, A.; Kloosterman, A.; Olijve, C.; Olmez, B.; Hass, M.A.; Ubbink, M. Hot-spot residues in the cytochrome p450cam-putidaredoxin binding interface (2014), ChemBioChem, 15, 80-86.
[Prasad 2011] Prasad, B.; Rojubally, A.; Plettner, E. Identification of camphor oxidation and reduction products in Pseudomonas putida: new activity of the cytochrome P450cam system (2011), J. Chem. Ecol., 37, 657-667.
[Dang 2011] Dang, M.; Pochapsky, S.; Pochapsky, T. Spring-loading the active site of cytochrome P450 cam (2011), Metallomics, 3, 339-343.
[Kelly 2015] Kelly, P.; Eichler, A.; Herter, S.; Kranz, D.; Turner, N.; Flitsch, S. Active site diversification of P450cam with indole generates catalysts for benzylic oxidation reactions (2015), Beilstein J. Org. Chem., 11, 1713-1720 .
[Vandemeulebroucke 2015] Vandemeulebroucke, A.; Aldag, C.; Stiebritz, M.; Reiher, M.; Hilvert, D. Kinetic consequences of introducing a proximal selenocysteine ligand into cytochrome P450cam (2015), Biochemistry, 54, 6692-6703 .
[Basom 2017] Basom, E.; Manifold, B.; Thielges, M. Conformational heterogeneity and the affinity of substrate molecular recognition by cytochrome P450cam (2017), Biochemistry, 56, 3248-3256 .
[Kammoonah 2018] Kammoonah, S.; Prasad, B.; Balaraman, P.; Mundhada, H.; Schwaneberg, U.; Plettner, E. Selecting of a cytochrome P450cam SeSaM library with 3-chloroindole and endosulfan - Identification of mutants that dehalogenate 3-chloroindole (2018), Biochim. Biophys. Acta, 1866, 68-79 .
[Johnson 2016] Johnson, E.O.; Wong, L.L. Partial fusion of a cytochrome P450 system by carboxy-terminal attachment of putidaredoxin reductase to P450cam (CYP101A1) (2016), Catal. Sci. Technol., 6, 7549-7560 .
[Hiruma 2014b] Hiruma, Y.; Gupta, A.; Kloosterman, A.; Olijve, C.; Oelmez, B.; Hass, M.; Ubbink, M. Hot-spot residues in the cytochrome P450cam-putidaredoxin binding interface (2014), ChemBioChem, 15, 80-86 .
[Eichler 2016] Eichler, A.; Gricman, Å.; Herter, S.; Kelly, P.; Turner, N.; Pleiss, J.; Flitsch, S. Enantioselective benzylic hydroxylation catalysed by P450 monooxygenases characterisation of a P450cam mutant library and molecular modelling (2016), ChemBioChem, 17, 426-432 .
[Franke 2015] Franke, A.; van Eldik, R. Spectroscopic and kinetic evidence for the crucial role of compound 0 in the P450cam-catalyzed hydroxylation of camphor by hydrogen peroxide (2015), Chemistry, 21, 15201-15210 .
[Wang 2015] Wang, B.; Li, C.; Dubey, K.D.; Shaik, S. Quantum mechanical/molecular mechanical calculated reactivity networks reveal how cytochrome P450cam and its T252A mutant select their oxidation pathways (2015), J. Am. Chem. Soc., 137, 7379-7390 .
[Basom 2015] Basom, E.; Spearman, J.; Thielges, M. Conformational landscape and the selectivity of cytochrome P450cam (2015), J. Phys. Chem. B, 119, 6620-6627 .
[Aldag 2009] Aldag, C.; Gromov, I.A.; Garcia-Rubio, I.; von Koenig, K.; Schlichting, I.; Jaun, B.; Hilvert, D. Probing the role of the proximal heme ligand in cytochrome P450cam by recombinant incorporation of selenocysteine (2009), Proc. Natl. Acad. Sci. USA, 106, 5481-5486 .
[Skinner 2015] Skinner, S.; Liu, W.; Hiruma, Y.; Timmer, M.; Blok, A.; Hass, M.; Ubbink, M. Delicate conformational balance of the redox enzyme cytochrome P450cam (2015), Proc. Natl. Acad. Sci. USA, 112, 9022-9027 .
[Skinner 2021] Skinner, S.P.; Follmer, A.H.; Ubbink, M.; Poulos, T.L.; Houwing-Duistermaat, J.J.; Paci, E. Partial opening of cytochrome P450cam (CYP101A1) is driven by allostery and putidaredoxin binding (2021), Biochemistry, 60, 2932-2942 .